KCNQ3 mutation
KEGG variant 3786v1, Homo sapiens
Type: Loss of function
Gene: KCNQ3  potassium voltage-gated channel subfamily KQT member 3 isoform 1

## Variations
mutations; OmimVar: 602232

## Networks
IgSF CAM signaling (nt06546)

## Diseases
Benign familial neonatal seizure (H00806)

## References
Singh NA et al. KCNQ2 and KCNQ3 potassium channel genes in benign familial neonatal convulsions: expansion of the functional and mutation spectrum. Brain 126:2726-37 (2003) PMID:14534157
